ELK4: innate immunity interactions
Curated in InnateDB. Organism: Homo sapiens.

Phosphorylation of ELK4 by MAPK3 (phosphorylation; MAPK3 as enzyme, ELK4 as enzyme target). in-gel kinase assay, epithelial cell, kidney cell line, PMID 9020136
Phosphorylation of ELK4 by MAPK8 (phosphorylation; MAPK8 as enzyme, ELK4 as enzyme target). in-gel kinase assay, epithelial cell, kidney cell line, PMID 9020136